ferric-adenosine triphosphate complex
Rattus norvegicus, Comparative Toxicogenomics Database, MeSH C045858

Effects on cell and tissue processes:
- ferric-adenosine triphosphate complex results in increased membrane lipid catabolic process, in Microsomes, Liver (PMID 8981035)
- Rifabutin inhibits the reaction [ferric-adenosine triphosphate complex results in increased membrane lipid catabolic process], in Microsomes, Liver (PMID 8981035)
- rifamycin S inhibits the reaction [ferric-adenosine triphosphate complex results in increased membrane lipid catabolic process], in Microsomes, Liver (PMID 8981035)
